Pathway: glycogen biosynthesis
Organism: Streptococcus pneumoniae (strain 70585)

Class: Glycan biosynthesis

Member: Glycogen synthase, gene glgA (SP70585_1194), UniProt C1C7B7, EC 2.4.1.21
  [(1->4)-alpha-D-glucosyl](n) + ADP-alpha-D-glucose = [(1->4)-alpha-D-glucosyl](n+1) + ADP + H(+) [RHEA:18189]
  Function: Synthesizes alpha-1,4-glucan chains using ADP-glucose.
  Evidence for the pathway: by sequence model
Member: Glucose-1-phosphate adenylyltransferase, gene glgC (SP70585_1192), UniProt C1C7B5, EC 2.7.7.27
  alpha-D-glucose 1-phosphate + ATP + H(+) = ADP-alpha-D-glucose + diphosphate [RHEA:12120]
  Evidence for the pathway: by sequence model
